MNXR153206: 2-methylmaleate hydratase

Reaction: 2-methylmaleate + H2O = (2R,3S)-3-methylmalate
Mass and charge balanced.
Compounds:
- 2-methylmaleate (MNXM1371056; chebi:30719), C5H4O4, charge -2, SMILES C/C(=C/C(=O)[O-])C(=O)[O-]
- H2O (WATER; mnx:WATER), H2O, charge 0, SMILES [H]O[H]
- (2R,3S)-3-methylmalate (MNXM725944; chebi:58511), C5H6O5, charge -2, SMILES C[C@H](C(=O)[O-])[C@@H](O)C(=O)[O-]
EC numbers: 4.2.1.35 ((R)-2-methylmalate dehydratase)

The same reaction in each source database:
- KEGG R03898 (2-methylmaleate hydratase; D-erythro-3-methylmalate hydro-lyase (2-methylmaleate-forming)): 2-Methylmaleate + H2O <=> D-erythro-3-Methylmalate
- MetaCyc RXN-7744: citraconate + H2O => (2R,3S)-3-methylmalate
- Rhea 42424: 2-methylmaleate + H2O = (2R,3S)-3-methylmalate
- ModelSEED rxn02751 (R03898; 2-methylmaleate hydratase; D-erythro-3-methylmalate hydro-lyase (2-methylmaleate-forming)): H2O + Citraconate = D-erythro-3-Methylmalate
- ModelSEED rxn24418 (RXN-7744.c): H2O + Citraconate = beta-erythro-methylmalate
- ModelSEED rxn33387 (2-methylmaleate hydratase; D-erythro-3-methylmalate hydro-lyase (2-methylmaleate-forming); rxn783_p): H2O + Citraconate = D-erythro-3-Methylmalate
